MNXR154507: Transport of 3Alpha-Hydroxy-5Beta-Androstan-17-One, Extracellular

Reaction: H(+) [side 1] + ADP [side 1] + 3alpha-hydroxy-5beta-androstan-17-one [side 2] + phosphate [side 1] = ATP [side 1] + 3alpha-hydroxy-5beta-androstan-17-one [side 1] + H2O [side 1]
Mass and charge balanced. Transport between compartments.

The same reaction in each source database:
- BiGG AHANDROSTANte (Transport of 3Alpha-Hydroxy-5Beta-Androstan-17-One, Extracellular): ADP C10H12N5O10P2 [cytosol] + H+ [cytosol] + Phosphate [cytosol] + 3alpha-Hydroxy-5beta-androstan-17-one [extracellular] = ATP C10H12N5O13P3 [cytosol] + H2O H2O [cytosol] + 3alpha-Hydroxy-5beta-androstan-17-one [cytosol]
- VMH AHANDROSTANte: Water [cytosol] + ATP [cytosol] + 3alpha-hydroxy-5beta-androstan-17-one [cytosol] => h [cytosol] + ADP [cytosol] + hydrogenphosphate [cytosol] + 3alpha-hydroxy-5beta-androstan-17-one [extracellular]
